MNXR168308: reaction in the MetaNetX namespace

Reaction: UDP-N-acetyl-alpha-D-galactosamine (MNXM1100890) + a ganglioside GD3 (MNXM147034) = UDP (MNXM1102128) + a ganglioside GD2 (MNXM147186) + H(+) (MNXM1)
Mass and charge balanced.
Compounds:
- UDP-N-acetyl-alpha-D-galactosamine (MNXM1100890; chebi:67138), C17H25N3O17P2, charge -2, SMILES CC(=O)N[C@H]1[C@@H](OP(=O)([O-])OP(=O)([O-])OC[C@H]2O[C@@H](N3C=CC(=O)NC3=O)[C@H](O)[C@@H]2O)O[C@H](CO)[C@H](O)[C@@H]1O
- a ganglioside GD3 (MNXM147034; chebi:79214), C38H59N3O29*2, charge -2, SMILES [*]C(=O)N[C@@H](CO[C@@H]1O[C@H](CO)[C@@H](O[C@@H]2O[C@H](CO)[C@H](O)[C@H](O[C@]3(C(=O)[O-])C[C@H](O)[C@@H](NC(C)=O)[C@H]([C@H](O)[C@@H](CO)O[C@]4(C(=O)[O-])C[C@H](O)[C@@H](NC(C)=O)[C@H]([C@H](O)[C@H](O)CO)O4)O3)[C@H]2O)[C@H](O)[C@H]1O)[C@@H]([*])O
- UDP (MNXM1102128; chebi:58223), C9H11N2O12P2, charge -3, SMILES O=C1C=CN([C@@H]2O[C@H](COP(=O)([O-])OP(=O)([O-])[O-])[C@@H](O)[C@H]2O)C(=O)N1
- a ganglioside GD2 (MNXM147186; chebi:79220), C46H72N4O34*2, charge -2, SMILES [*]C(=O)N[C@@H](CO[C@@H]1O[C@H](CO)[C@@H](O[C@@H]2O[C@H](CO)[C@H](O[C@@H]3O[C@H](CO)[C@H](O)[C@H](O)[C@H]3NC(C)=O)[C@H](O[C@]3(C(=O)[O-])C[C@H](O)[C@@H](NC(C)=O)[C@H]([C@H](O)[C@@H](CO)O[C@]4(C(=O)[O-])C[C@H](O)[C@@H](NC(C)=O)[C@H]([C@H](O)[C@H](O)CO)O4)O3)[C@H]2O)[C@H](O)[C@H]1O)[C@@H]([*])O
- H(+) (MNXM1; mnx:PROTON), H, charge 1, SMILES [H+]

The same reaction in each source database:
- Rhea 43272: a ganglioside GD3 + UDP-N-acetyl-alpha-D-galactosamine = a ganglioside GD2 + UDP + H(+)
